Pathway: L-leucine biosynthesis
Organism: Maudiozyma exigua (Yeast) (Kazachstania exigua)

Class: Amino-acid biosynthesis

Sub-pathway: L-leucine from 3-methyl-2-oxobutanoate
Step 3 of 4: 3-isopropylmalate dehydrogenase, gene LEU2, UniProt Q96WT9, EC 1.1.1.85
  (2R,3S)-3-isopropylmalate + NAD(+) = 4-methyl-2-oxopentanoate + CO2 + NADH [RHEA:32271]
  Cofactors: Mg(2+), Mn(2+)
  Location: Cytoplasm
  Function: Catalyzes the oxidation of 3-carboxy-2-hydroxy-4-methylpentanoate (3-isopropylmalate) to 3-carboxy-4-methyl-2-oxopentanoate. The product decarboxylates to 4-methyl-2 oxopentanoate (By similarity).
